PSENEN (Homo sapiens): relations recorded in INOH
These relations were computed from reaction records, so a cited paper may support only one of the underlying steps. Where INOH names a whole class, such as kinases, every member is listed, tested or not.

PSENEN is in a complex with APH1A [PMID 10206645, 12740439, 12794186, 14681455, 15274632, 15286082 and 4 more]; APH1B [PMID 10206645, 14681455, 15274632, 15286082, 26280335]; NCSTN [PMID 10206645, 12740439, 12794186, 14681455, 15274632, 15286082 and 4 more]; PSEN1 [PMID 12740439, 12794186, 15274632, 15286082, 15890777, 16636269 and 1 more]; PSEN2 [PMID 15286082].